EMT activation via TGFB
Molecular regulation of epithelial-to-mesenchymal transition in tumorigenesis (Review). Henrieta Škovierová, et al. Int J Mol Med. 2018 Mar;41(3):1187-1200. PMC5819928, Figure 1

Schematic representation of EMT activation via TGF-β. The initiation and progression of EMT is regulated at all levels of macromolecule synthesis (transcription/post-transcriptional modifications and translation/post-translational modifications). TGF-β binds to its receptors (TβR) and activates EMT via the SMAD signaling pathway. SMAD2/3 are bound to the SMAD4 protein and this phosphorylated complex is translocated into the nucleus where it interacts with transcriptional factors to regulate the expression levels of EMT-specific genes. The key transcriptional factors of EMT are SNAIL, ZEB and TWIST. These are important for the activation or repression of various genes that encode proteins involved in the transition. Furthermore, TGF-β activates microRNA expression that regulates gene expression at the post-transcriptional level. By contrast, EMT transcription regulators may decrease the expression levels of specific microRNAs that affect the EMT factors important in the mesenchymal-like phenotype. Furthermore, TGF-β may induce EMT via a non-SMAD pathway, by activation of the PI3K-AKT signaling cascade, which may lead to translational regulation of EMT factors. TGF-β also initiates a decrease in the number of cell junctions and activates the cytoskeletal reorganization via RHO-GTPases. EMT, epithelial-to-mesenchymal transition; TGF-β, transforming growth factor-β; SNAIL, Snail family zinc finger transcriptional factors; TWIST, Twist family BHLH transcriptional factor; ZEB, zinc finger E-box binding homeobox; PI3K, phosphoinositide 3-kinase.

Possible Homo sapiens genes, matched automatically to the figure's text: RHOA, SMAD2, SMAD3, SMAD4, CDH1, CDH2, VTN, TWIST2, IDS, ZEB2, ZEB1
